MRPL53: pathway-derived functional interactions
Reactome functional interaction network. Organism: Homo sapiens.

MRPL53 is acted on by [catalysis, same complex, shared input] AURKAIP1, CHCHD1, DAP3, ERAL1, KGD4, MRPS10, MRPS11, MRPS12, MRPS14, MRPS15, MRPS16, MRPS17, MRPS18A, MRPS18B, MRPS18C, MRPS2, MRPS21, MRPS22, MRPS23, MRPS24, MRPS25, MRPS26, MRPS27, MRPS28, MRPS30, MRPS31, MRPS33, MRPS34, MRPS35, MRPS5, MRPS6, MRPS7, MRPS9, PTCD3.
MRPL53 is acted on by [catalysis, shared input] MTIF2, MTIF3.
MRPL53 is functionally linked, without direction, to [same complex, shared input] GFM1, GFM2, MRPL58, MRRF, MTRF1L, TUFM.
MRPL53 is functionally linked, without direction, to [same complex] GADD45GIP1, MRPL1, MRPL10, MRPL11, MRPL12, MRPL13, MRPL14, MRPL15, MRPL16, MRPL17, MRPL18, MRPL19, MRPL2, MRPL20, MRPL21, MRPL22, MRPL23, MRPL24, MRPL27, MRPL28, MRPL3, MRPL30, MRPL32, MRPL33, MRPL34, MRPL35, MRPL36, MRPL37, MRPL38, MRPL39, MRPL4, MRPL40, MRPL41, MRPL42, MRPL43, MRPL44, MRPL45, MRPL46, MRPL47, MRPL48, MRPL49, MRPL50, MRPL51, MRPL52, MRPL54, MRPL55, MRPL57, MRPL9, OXA1L.